# Iodine I 124 girentuximab (USAN/INN)
KEGG drug D09632

Properties:
- Formula: C6460H(10006-x)IxN1718O2018S48
- Type: Peptide Monoclonal antibody
- Sequence: (Heavy chain) DVKLVESGGG LVKLGGSLKL SCAASGFTFS NYYMSWVRQT PEKRLELVAA INSDGGITYY LDTVKGRFTI SRDNAKNTLY LQMSSLKSED TALFYCARHR SGYFSMDYWG QGTSVTVSSA STKGPSVFPL APSSKSTSGG TAALGCLVKD YFPEPVTVSW NSGALTSGVH TFPAVLQSSG LYSLSSVVTV PSSSLGTQTY ICNVNHKPSN TKVDKKVEPK SCDKTHTCPP CPAPELLGGP SVFLFPPKPK DTLMISRTPE VTCVVVDVSH EDPEVKFNWY VDGVEVHNAK TKPREEQYNS TYRVVSVLTV LHQDWLNGKE YKCKVSNKAL PAPIEKTISK AKGQPREPQV YTLPPSRDEL TKNQVSLTCL VKGFYPSDIA VEWESNGQPE NNYKTTPPVL DSDGSFFLYS KLTVDKSRWQ QGNVFSCSVM HEALHNHYTQ KSLSLSPGK (Light chain) DIVMTQSQRF MSTTVGDRVS ITCKASQNVV SAVAWYQQKP GQSPKLLIYS ASNRYTGVPD RFTGSGSGTD FTLTISNMQS EDLADFFCQQ YSNYPWTFGG GTKLEIKRTV AAPSVFIFPP SDEQLKSGTA SVVCLLNNFY PREAKVQWKV DNALQSGNSQ ESVTEQDSKD STYSLSSTLT LSKADYEKHK VYACEVTHQG LSSPVTKSFN RGEC (Disulfide bridge: H22-H96, H146-H202, H263-H323, H369-H427, H228-H'228, H231-H'231, L23-L88, L134-L194, H222-L214)

Efficacy:
- Diagnostic

Targets:
- CA9

Classification:
- Target-based classification of drugs > Enzymes > Lyases (EC4) > Aldehyde-lyases > CA9

Comment:
- Diagnosis of clear cell renal cancer

Cross-references:
- CAS: 1011710-99-8
- PubChem: 124490372
- » Japanese version   » Back
